1,4-dihydroxy-2-naphthoate biosynthesis in Histophilus somni (strain 129Pt) (Haemophilus somnus)

Class: Quinol/quinone metabolism

Sub-pathway: 1,4-dihydroxy-2-naphthoate from chorismate
Step 2 of 7: 2-succinyl-5-enolpyruvyl-6-hydroxy-3-cyclohexene-1-carboxylate synthase, gene menD (HS_0617), UniProt Q0I316, EC 2.2.1.9
  isochorismate + 2-oxoglutarate + H(+) = 5-enolpyruvoyl-6-hydroxy-2-succinyl-cyclohex-3-ene-1-carboxylate + CO2 [RHEA:25593]
  Cofactors: Mg(2+), Mn(2+), thiamine diphosphate
  Function: Catalyzes the thiamine diphosphate-dependent decarboxylation of 2-oxoglutarate and the subsequent addition of the resulting succinic semialdehyde-thiamine pyrophosphate anion to isochorismate to yield 2-succinyl-5-enolpyruvyl-6-hydroxy-3-cyclohexene-1-carboxylate (SEPHCHC).
  Evidence for the pathway: by sequence model
